CHKB: pathway-derived functional interactions
Reactome functional interaction network. Organism: Homo sapiens.

CHKB is functionally linked, without direction, to [same complex] CHKA.